Organism: Homo sapiens
Source: miRTarBase
Content: experimentally tested microRNA to target interactions; genes are those of the organism named

Weak evidence from HITS-CLIP, PMID 19536157 (7):
- QSOX1 (quiescin sulfhydryl oxidase 1)
- SURF6 (surfeit 6)
- SH2D5 (SH2 domain containing 5)
- GADD45GIP1 (GADD45G interacting protein 1)
- CBL (Cbl proto-oncogene)
- FGFR1OP2 (FGFR1 oncogene partner 2)
- MAPK1 (mitogen-activated protein kinase 1)

Weak evidence from HITS-CLIP, PMID 23313552 (4):
NAIF1 SERPINH1 KRT80 AAR2

Weak evidence from HITS-CLIP, PMID 23824327 (6):
- ARRB1 (arrestin beta 1)
- ZNF562 (zinc finger protein 562)
- DNAJB5 (DnaJ heat shock protein family (Hsp40) member B5)
- SP1 (Sp1 transcription factor)
- CYBB (cytochrome b-245 beta chain)
- NFAM1 (NFAT activating protein with ITAM motif 1)

Weak evidence from HITS-CLIP, PMID 28735896 (2):
XPC, TSPAN9

Weak evidence from PAR-CLIP, PMID 20371350 (3):
H3-3A, ZRANB1, FAM120B

Weak evidence from PAR-CLIP, PMID 21572407 (1):
- ZC3HAV1 (zinc finger CCCH-type containing, antiviral 1)

Weak evidence from PAR-CLIP, PMID 22012620 (5):
- WDR13 (WD repeat domain 13)
- MFAP3L (microfibril associated protein 3 like)
- PLEKHM2 (pleckstrin homology and RUN domain containing M2)
- RAB44 (RAB44, member RAS oncogene family)
- ZDHHC8 (zDHHC palmitoyltransferase 8)

Weak evidence from PAR-CLIP, PMID 22100165 (4):
- SF1 (splicing factor 1)
- EXT1 (exostosin glycosyltransferase 1)
- HLA-DOA (major histocompatibility complex, class II, DO alpha)
- ZNF554 (zinc finger protein 554)

Weak evidence from PAR-CLIP, PMID 23446348 (2):
ZNF268, XKR7

Weak evidence from PAR-CLIP, PMID 23592263 (8):
EHD1 GPRIN1 GRINA IPPK POLR2D PSMD3 SACK1G SETD1B

Weak evidence from PAR-CLIP, PMID 26701625 (4):
KDM6B, NACC1, PHB2, ZMIZ1

Weak evidence from PAR-CLIP, PMID 27292025 (2):
DNMT3A, NCLN

microRNA: hsa-miR-6859-3p
